Ortholog: filamentous hemagglutinin
KEGG ortholog K15125
Symbol: fhaB

## Pathways
  Pertussis (map05133)

## Functional classification
  KEGG Orthology (KO) > Brite Hierarchies > Protein families: signaling and cellular processes > Glycosaminoglycan binding proteins
  Glycosaminoglycan binding proteins > Heparan sulfate / Heparin > Microbial pathogens

## Genes in model organisms
  Pseudomonas aeruginosa PAO1: PA0041, PA2462

## References
  Mazar J and Cotter PA. Topology and maturation of filamentous haemagglutinin suggest a new model for two-partner secretion. Mol Microbiol 62:641-54 (2006) doi:10.1111/j.1365-2958.2006.05392.x
  Clantin B et al. The crystal structure of filamentous hemagglutinin secretion domain and its implications for the two-partner secretion pathway. Proc Natl Acad Sci U S A 101:6194-9 (2004) doi:10.1073/pnas.0400291101
